MNXR122233: acyl-lipid (n+3)-(Z)-desaturase (ferredoxin)

Reaction: 2 a reduced ferredoxin [iron-sulfur] cluster + 2 H(+) + O2 + 18:1-16:1-MGDG = 2 an oxidized ferredoxin [iron-sulfur] cluster + 1-18:2-2-16:1-monogalactosyldiacylglycerol + 2 H2O
Mass and charge balanced.
EC numbers: 1.14.19.23 (acyl-lipid (n+3)-(Z)-desaturase (ferredoxin))

The same reaction in each source database:
- MetaCyc RXN-8296: 1-18:1-2-16:1-monogalactosyldiacylglycerol + dioxygen + 2 a reduced ferredoxin [iron-sulfur] cluster + 2 H+ => 1-18:2-2-16:1-monogalactosyldiacylglycerol + 2 H2O + 2 an oxidized ferredoxin [iron-sulfur] cluster
